Regulon: LsrR regulon
Species: Enterobacter sp. 638
Database: RegPrecise 3
Biological process: Quorum sensing; Biofilm formation
Effector: 4,5-dihydroxypentan-2,3-dione
Regulator family: SorC
Regulator locus tag: Ent638_3537
Regulog: LsrR - Enterobacteriales
Regulator type: Transcription factor
Regulation mode: repressor
Size: 8 genes in 2 operons
Method: comparative genomics reconstruction; positions are relative to the first gene's start codon

Regulated operons:
- lsrA-lsrC-lsrD-lsrB-lsrF-lsrG. Sites: GAACTCTTATAAAAATTTAGATCATATGTTC at -212 (score 6); GAACATTATTAAATCAAAAAATCATTTGTTC at -46 (score 6.6). Genes: lsrA (Ent638_3536): Autoinducer 2 (AI-2) ABC transport system, fused AI2 transporter subunits and ATP-binding component; lsrC (Ent638_3535): Autoinducer 2 (AI-2) ABC transport system, membrane channel protein LsrC; lsrD (Ent638_3534): Autoinducer 2 (AI-2) ABC transport system, membrane channel protein LsrD; lsrB (Ent638_3533): Autoinducer 2 (AI-2) ABC transport system, periplasmic AI-2 binding protein LsrB; lsrF (Ent638_3532): Autoinducer 2 (AI-2) aldolase LsrF (EC 4.2.1.-); lsrG (Ent638_3531): Autoinducer 2 (AI-2) modifying protein LsrG.
- lsrR-lsrK. Sites: GAACAAATGATTTTTTGATTTAATAATGTTC at -201 (score 6.6); GAACATATGATCTAAATTTTTATAAGAGTTC at -35 (score 6). Genes: lsrR (Ent638_3537): Quorum sensing transcriptional repgulator of LsrR, SorC family; lsrK (Ent638_3538): Autoinducer 2 (AI-2) kinase LsrK (EC 2.7.1.-).
